MNXR173474: R06159

Reaction: D-maltose (MNXM1106000) + Amylose (MNXM727744) = Dextrin (MNXM737240)
Not balanced or not checked.
EC numbers: 3.2.1.2 (beta-amylase)

The same reaction in each source database:
- ModelSEED rxn15591 (R06159): Dextrin = Maltose + Amylose
